11-Mrp-14-Nal-18-Cys-22-Asp-beta-MSH(11-22)NH2
organism not stated, Comparative Toxicogenomics Database, MeSH C471568

Interactions in context:
- 11-Mrp-14-Nal-18-Cys-22-Asp-beta-MSH(11-22)NH2 binds to and results in decreased activity of MC4R protein (PMID 16153779)
